Text mining of the figure suggests these Homo sapiens genes: STAM, GFAP, IFNG, TIMP1, VHL, EPO, INA, MIF, LDHA

Paper: PMC7178451
Pathway figure: STAT3‐dependent analysis reveals PDK4 as independent predictor of recurrence in prostate cancer
